trans,trans-2,4-decadienoyl-CoA (cpd33282) in ModelSEED biochemistry

formula C31H46N7O17P3S, charge -4, mass 913.722; SMILES CCCCC/C=C/C=C/C(=O)SCCNC(=O)CCNC(=O)[C@H](O)C(C)(C)COP(=O)([O-])OP(=O)([O-])OC[C@H]1O[C@@H](n2cnc3c(N)ncnc32)[C@H](O)[C@@H]1OP(=O)([O-])[O-]; InChIKey FASAKYLWSRDQOH-PPQZQFPZSA-J

Synonyms: (2E,4E)-deca-2,4-dienoyl-CoA(4-); (2E,4E)-decadienoyl-CoA; (E,E)-deca-2,4-dienoyl-CoA(4-); trans,trans-2,3,4,5-tetradehydroacyl-CoA (C10) (4-); trans-Delta(2),trans-Delta(4)-decadienoyl-CoA(4-); trans-delta2, trans-delta4-decadienoyl-CoA

MetaCyc CPD0-2557; ChEBI 62244

Consumed in:
- NADPH + H+ + trans,trans-2,4-decadienoyl-CoA => NADP + (3E)-dec-3-enoyl-CoA (rxn51991)
- NADPH + H+ + trans,trans-2,4-decadienoyl-CoA => NADP + (2E)-Decenoyl-CoA (rxn53468)